Drug: Blinatumomab (USAN/INN)
KEGG drug D09325
Also called: Blinatumomab (genetical recombination) (JAN); Blincyto (TN)

## Properties
- Formula: C2367H3577N649O772S19
- Exact mass: 54052.5286
- Mol weight: 54085.89
- Type: Bispecific antibody

## Efficacy
- Antineoplastic, Anti-CD19 and CD3 antibody

## Diseases
- B-cell precursor acute lymphoblastic leukemia (Philadelphia chromosome negative)

## Targets
- CD19
- CD3

## Pathways of the targets
- T cell receptor signaling pathway (hsa04660)
- B cell receptor signaling pathway (hsa04662)

## Classification
- Anatomical Therapeutic Chemical (ATC) classification > L ANTINEOPLASTIC AND IMMUNOMODULATING AGENTS > L01 ANTINEOPLASTIC AGENTS > L01F MONOCLONAL ANTIBODIES AND ANTIBODY DRUG CONJUGATES > L01FX Other monoclonal antibodies and antibody drug conjugates > L01FX07 Blinatumomab
- USP drug classification > Antineoplastics > Monoclonal Antibody/Antibody-Drug Conjugate > Anti-CD19/CD3 Antibodies > Blinatumomab
- Therapeutic category of drugs in Japan > 4  Agents affecting cellular function > 42  Antineoplastics > 429  Miscellaneous > 4291  Other Antitumors
- Target-based classification of drugs > Cell surface molecules and ligands > Other cell surface molecules > CD molecules > CD3
- Target-based classification of drugs > Cell surface molecules and ligands > Other cell surface molecules > CD molecules > CD19
- New drug approvals in the USA [br08319.html] > New molecular entities and new therapeutic biological products
- New drug approvals in Europe [br08329.html] > European public assessment reports (EPAR) authorised medicine
- New drug approvals in Japan [br08318.html] > Drugs with new active ingredients
- New drug approvals in the USA, Europe and Japan [br08328.html] > Approval dates by FDA, EMA and PMDA
- Pharmacogenomic biomarkers [br08341.html] > Somatic variations in targeted cancer therapies

## Comment
- Therapeutic category: 4291
- ATC code: L01FX07
- Product: D09325<JP/US>

## Cross-references
- CAS: 853426-35-4
- PubChem: 96026005
